Pathway figure: Regulatory role of posttranslational modifications in the activation of RIPK1
Paper: RIPK1 in necroptosis and recent progress in related pharmaceutics. Kunhou Yao, et al. Front Immunol. 2025;16(NA). PMC11850271, F2
Automatic matches of the figure's words to Homo sapiens gene names (unchecked): CYLD, SPATA2, OPTN, TBK1, RIPK1, TRADD, PELI1, FADD, RIPK3, TAB2, TAB3

Caption: The regulatory role of posttranslational modifications in the activation of RIPK1. RIPK1 possesses a structured hierarchy: an N-terminal kinase domain (KD), an intermediate domain (ID), and a carboxyl-terminal Death Domain (DD). The KD, pivotal for RIPK1’s function, achieves self-activation through self-phosphorylation. Interestingly, Caspase cleavage at D324 severs the connection between KD and DD, effectively thwarting RIPK1 activation. In its activation journey, RIPK1 undergoes self-phosphorylation at sites like S14, S15, and S166. Yet, phosphorylation at particular kinase domain sites, such as S25, S189, S321, and S320 by regulators like IKKs, TBK1, TAK1, and MK2, serves as a countermeasure, inhibiting its kinase activity and stalling necroptosis. The E3 ubiquitin ligase, pellino 1 (PELI1), plays a special role: it ubiquitinates K115 within the KD of an activated RIPK1, which aids in the assembly of complex IIb, thereby promoting necroptosis. Moreover, the interaction of RHIM motifs present within the ID of RIPK1 and RIPK3 acts as a conduit for necroptotic and inflammatory signaling. But, it’s not all pro-necroptosis; the ubiquitination of multiple sites in RIPK1’s ID aids in the transmission of the NF-κB signal, acting as a necroptosis deterrent. Here, K377 stands out, serving as a nexus point for E3 ubiquitin ligases like IAP1, IAP2, and parkin. Once ubiquitinated, K377 becomes an anchor, attracting activators such as TAB1/2 and NEMO of TAK1. This recruitment ultimately leads to a cascade activation of TAK1, IKK, and MK2. These entities, once activated, reciprocate by exerting inhibitory phosphorylation on RIPK1. In the realm of DD, RIPK1 interacts to form homologous dimers with partners like TNFR1, TRADD, and FADD, which act as triggers for KD activation. CYLD, brought into play by the LUBAC, serves dual purposes: it facilitates necrotic body formation by stripping K63 and M1 ubiquitin chains, and paradoxically, impedes the NF-κB signaling, enhancing necroptosis. Meanwhile, A20 is versatile. As a K63 ubiquitinase, it escalates necroptosis by firing up RIPK1 and RIPK3. Yet, it’s also a proficient ubiquitin ligase, marking RIPK1 for proteasomal disposal and thus modulating RIPK1-driven necroptosis. The narrative doesn’t end here; PELI1, OPTN, Parkin, and ABIN-1 each play their parts, influencing the NF-κB signaling pathway and subsequently the fate of RIPK1-mediated cell death. Created in BioRender.com. Shi, Z. (2025) https://BioRender.com/l77i832
